# High-throughput cluster 298
Organism: Saccharomyces cerevisiae S288C
Source: YHTP2008, clusters from affinity purification and mass spectrometry

Subunits:
TOM71
YLR072W